ste14, isoprenylcysteine carboxylmethyltransferase (Drosophila melanogaster)
============================================================

Lipid-related gene in the LIPID MAPS Proteome Database (LMP008991). Gene ID 39478. UniProt Q9VU37.

Synonyms: CG11268; Dmel\CG11268; Dmel\Ste14; Ste14
Map Location: 69F5-69F5
GO function: protein C-terminal S-isoprenylcysteine carboxyl O-methyltransferase activity (IEA)
GO component: endoplasmic reticulum (IEA); integral component of membrane (IEA)
Domains: Isoprenylcysteine carboxyl methyltransferase; Protein-S-isoprenylcysteine O-methyltransferase